Curated chemical-gene interactions, Comparative Toxicogenomics Database
Organism: organism not stated

The compound results in decreased activity of protein:
- FGFR2 (PMID 30834740)

Compound: Lenalidomide (MeSH D000077269)
